Cbs (MGI:MGI:88285)
GO-CAM causal activity model. Organism: Mus musculus.

Annotated activities:
- Cbs has cystathionine beta-synthase activity; occurs in liver [PMID 10953023, PMID 7878023]
- Cbs acts causally upstream of or within blood vessel diameter maintenance [PMID 10953023]
- Cbs acts causally upstream of or within homocysteine metabolic process [PMID 10993757, PMID 15131763, PMID 15555590, PMID 15622513, PMID 16226235, PMID 18541157]
- Cbs acts causally upstream of or within homocysteine metabolic process (occurs in hippocampus) [PMID 15916860]
- Cbs acts causally upstream of or within endochondral ossification (occurs in epiphyseal plate) [PMID 15622513]
- Cbs acts causally upstream of or within homocysteine metabolic process (occurs in liver) [PMID 10953023]
- Cbs acts causally upstream of or within L-cysteine biosynthetic process [PMID 15030387]
- Cbs acts causally upstream of or within response to folic acid [PMID 10993757]
- Cbs acts causally upstream of or within superoxide metabolic process [PMID 10953023]
- Cbs acts causally upstream of or within cartilage development involved in endochondral bone morphogenesis (results in development of long bone) [PMID 15622513]
- Cbs acts causally upstream of or within homocysteine metabolic process (occurs in plasma) [PMID 7878023]
- Cbs acts causally upstream of or within cerebellum morphogenesis [PMID 16160063]
- Cbs acts causally upstream of or within regulation of JNK cascade [PMID 15030387]
- Cbs acts causally upstream of or within negative regulation of nitric oxide-cGMP mediated signal transduction [PMID 10953023]
- Cbs acts causally upstream of or within blood vessel remodeling [PMID 12433838]
- Cbs acts causally upstream of or within maternal process involved in female pregnancy [PMID 16984962]
- Cbs acts causally upstream of or within endochondral ossification (occurs in tibia) [PMID 15622513]